# DSIF transcription elongation factor complex
Organism: Homo sapiens
Complex Portal accession: CPX-891
Also called: HSPT4-HSPT5 complex; DRB (5,6-dichloro-1-beta-D-ribofuranosylbenzimidazole) sensitivity-inducing factor complex; SPT4-SPT5 complex
Assembly: Heterodimer

An essential RNA polymerase II elongation factor which functions in the control of RNAP II processivity. Mediates both activation and inhibition of transcription elongation, and plays a role in pre-mRNA processing. Required for promoter-proximal pausing when elongating Pol II pauses near the promoter, about 20-60 base pairs downstream of the transcription start site, a key event in post-initiation regulation of transcription. SUPT5H docks DSIF to Pol II near the RNA exit channel where it facilitates capping of the nascent RNA . The negative elongation factor (NELF, CPX-6267) complex then recognizes the Pol II-SUPT5H interface and associates with the elongation complex as it transcribes through the promoter-proximal region. Phosphorylation of SUPT5H by P-TEFb (CPX-222/CPX-321/CPX-322) appears to trigger dissociation of NELF from Pol II, enabling Pol II reactivation and resumption of elongation.

Properties: DSIF binds over the active site cleft of the Pol II elongation complex to encircle nucleic acids bound in the cleft.

Gene Ontology: transcription elongation by RNA polymerase II (GO:0006368); DSIF complex (GO:0032044); DNA binding (GO:0003677); nucleus (GO:0005634)

Components:
SUPT5H (Transcription elongation factor SPT5, UniProt O00267), 1 copy
SUPT4H1 (Transcription elongation factor SPT4, UniProt P63272), 1 copy

Reactome: R-HSA-112420, R-HSA-170705
PDB structures: 3h7h
Evidence: physical interaction evidence used in manual assertion (ECO:0000353); intact:EBI-11133933
References: PMID 19860741, PMID 26496610, PMID 9450929, PMID 31123063